PIK3R2, phosphoinositide-3-kinase, regulatory subunit 2 (beta) (Macaca mulatta)
============================================================

Lipid-related gene in the LIPID MAPS Proteome Database (LMP014568). Gene ID 719367. UniProt F7EP57.

Alternate names: phosphatidylinositol 3-kinase regulatory subunit beta; phosphoinositide-3-kinase, regulatory subunit 2 (p85 beta);
Map Location: chromosome:19
KEGG pathways: Acute myeloid leukemia; Adrenergic signaling in cardiomyocytes; Aldosterone-regulated sodium reabsorption; Amoebiasis; AMPK signaling pathway; Apoptosis; Bacterial invasion of epithelial cells; B cell receptor signaling pathway; cAMP signaling pathway; Carbohydrate digestion and absorption; cGMP-PKG signaling pathway; Chagas disease (American trypanosomiasis); Chemokine signaling pathway; Cholinergic synapse; Chronic myeloid leukemia; Colorectal cancer; Endometrial cancer; Epstein-Barr virus infection; ErbB signaling pathway; Estrogen signaling pathway; Fc epsilon RI signaling pathway; Fc gamma R-mediated phagocytosis; Focal adhesion; FoxO signaling pathway; Glioma; Hepatitis B; Hepatitis C; HIF-1 signaling pathway; HTLV-I infection; Inflammatory mediator regulation of TRP channels; Influenza A; Insulin signaling pathway; Jak-STAT signaling pathway; Leukocyte transendothelial migration; Measles; Melanoma; mTOR signaling pathway; Natural killer cell mediated cytotoxicity; Neurotrophin signaling pathway; Non-alcoholic fatty liver disease (NAFLD); Non-small cell lung cancer; Osteoclast differentiation; Oxytocin signaling pathway; Pancreatic cancer; Pathways in cancer; Phosphatidylinositol signaling system; PI3K-Akt signaling pathway; Platelet activation; Progesterone-mediated oocyte maturation; Prolactin signaling pathway; Prostate cancer; Proteoglycans in cancer; Rap1 signaling pathway; Ras signaling pathway; Regulation of actin cytoskeleton; Renal cell carcinoma; Signaling pathways regulating pluripotency of stem cells; Small cell lung cancer; T cell receptor signaling pathway; Thyroid hormone signaling pathway; TNF signaling pathway; Toll-like receptor signaling pathway; Toxoplasmosis; Type II diabetes mellitus; VEGF signaling pathway; Viral carcinogenesis
GO function: 1-phosphatidylinositol-3-kinase activity (IEA); phosphatidylinositol 3-kinase regulator activity (IEA)
GO process: signal transduction (IEA)
GO component: phosphatidylinositol 3-kinase complex (IEA)
Domains: PI3 kinase, P85 regulatory subunit; Rho GTPase activation protein; Rho GTPase-activating protein domain; SH2 domain; SH3_domain